Emetine
Gallus gallus, Comparative Toxicogenomics Database, MeSH D004640

Interactions in context:
- Emetine inhibits the reaction [oxophenylarsine results in increased expression of HMOX1 mRNA] (PMID 11768235)
